The Possible Outer Membrane Secretory Protein LeoA (LeoA) Family (TC 9.B.83)

Transporter Classification Database family. Class 9: Incompletely Characterized Transport Systems; subclass 9.B: Putative transport proteins.

Enterotoxigenic Escherichia coli (ETEC) causes enterotoxin-induced diarrhoea and mortality. The molecular mechanisms underlying how the heat-labile enterotoxin (LT) is secreted during infection are poorly understood. ETEC produces outer-membrane vesicles (OMVs) containing LT that are endocytosed into host cells. Although OMV production and protein content may be a regulated component of ETEC pathogenesis, how LT loading into OMVs is regulated is unknown. The LeoA protein plays a role in secreting LT from the bacterial periplasm. LeoA hydrolyses GTP which is important to LeoA's function in LT secretion; it may play a modest role in the formation and protein content of OMVs. Deletion of LeoA reduced the abundance of OmpX in outer-membrane protein preparations and of LT in OMVs. LeoA is an Era-like protein of the ABC-ATPase superfamily. It has GTP-binding and 'switch' domains that overlap with G1-G5 boxes. It is an HSR-1 related homologue that is called the labile enterotoxin output A protein.